MNXR155630: Diacylglycerol kinase(14:0/18:1(9Z))

Reaction: 1,2-Diacyl-sn-glycerol(14:0/18:1(9Z)) (MNXM1091503) + ATP (MNXM3) = 1-tetradecanoyl-2-9-octadecenoyl-sn-glycerol-3-phosphate (MNXM1093517) + ADP (MNXM40333)
Not balanced or not checked.
Compounds:
- 1,2-Diacyl-sn-glycerol(14:0/18:1(9Z)) (MNXM1091503; biggM:12dgr1401819Z)
- ATP (MNXM3; chebi:30616), C10H12N5O13P3, charge -4, SMILES NC1=NC=NC2=C1N=CN2[C@@H]1O[C@H](COP(=O)([O-])OP(=O)([O-])OP(=O)([O-])[O-])[C@@H](O)[C@H]1O
- 1-tetradecanoyl-2-9-octadecenoyl-sn-glycerol-3-phosphate (MNXM1093517; biggM:pa1401819Z)
- ADP (MNXM40333; chebi:456216), C10H12N5O10P2, charge -3, SMILES NC1=NC=NC2=C1N=CN2[C@@H]1O[C@H](COP(=O)([O-])OP(=O)([O-])[O-])[C@@H](O)[C@H]1O

The same reaction in each source database:
- BiGG DAGK_MYRS_OLE_c (Diacylglycerol kinase(14:0/18:1(9Z))): ADP C10H12N5O10P2 + H+ + 1-tetradecanoyl-2-9-octadecenoyl-sn-glycerol-3-phosphate = ATP C10H12N5O13P3 + 1,2-Diacyl-sn-glycerol(14:0/18:1(9Z))
